Reaction: galactoside alpha-1,2-L-fucosyltransferase
KEGG reaction R06170

## Equation
GDP-L-fucose + G00038 <=> GDP + Type IB glycolipid

## Pathways
* Glycosphingolipid biosynthesis - lacto and neolacto series (map00601)
* Metabolic pathways (map01100)

## Enzymes
* type 1 galactoside alpha-(1,2)-fucosyltransferase (EC 2.4.1.69)

## Orthologs
* galactoside 2-L-fucosyltransferase 1/2 (FUT1_2, K00718): human FUT1, FUT2
